Candidate Homo sapiens genes, from OCR of the figure and alias matching: FADD, TRADD, TRAF2

Caption: A graphical representation of the TNF-alpha signaling pathway.
Paper: The Roles of TNF Signaling Pathways in Metabolism of Bone Tumors. Haiying Zhou, et al. Front Pharmacol. 2022;13:907629. PMC9277014, F1
Pathway figure: Roles of TNF Signaling Pathways in Metabolism of Bone Tumors
